thymeleatoxin
Homo sapiens, Comparative Toxicogenomics Database, MeSH C080287

Thymeleatoxin affects the localization of protein:
- PRKCA, PRKCB, PRKCD, PRKD1 (PMID 9852137)

Thymeleatoxin results in increased expression of mRNA:
- SOD2 (PMID 9852137)

Interactions in context:
- Tetradecanoylphorbol Acetate inhibits the reaction [thymeleatoxin results in increased expression of SOD2 mRNA] (PMID 9852137)

Effects on cell and tissue processes:
- thymeleatoxin results in increased activation of protein kinase C activity, in Lung, Cell Line, Tumor (PMID 9852137)
